Pathway figure: What Is the Role of HLA-I on Cancer Derived Extracellular Vesicles? Defining the Challenges in Characterisation and Potential Uses of This Ligandome
Paper: What Is the Role of HLA-I on Cancer Derived Extracellular Vesicles? Defining the Challenges in Characterisation and Potential Uses of This Ligandome. Caitlin Boyne, et al. Int J Mol Sci. 2021 Dec;22(24):13554. PMC8703738, F2

Caption: An outline of the human leukocyte antigen (HLA)/major histocompatibility complex (MHC) class I presentation pathway. The majority of the degradation of proteins destined for antigen presentation by HLA-I occurs in the cytosol by the proteasome. These peptides are then translocated into the lumen of the endoplasmic reticulum (ER), by the transporter complex associated with antigen processing (TAP), where further trimming may occur. Peptides are then loaded onto HLA-I molecules with the help of chaperones and the resulting stable complexes are transported from the endoplasmic reticulum to the surface of the cell. The incorporation of HLA-I molecules into exosomes generated through the MVB pathway is thought to occur by internalisation of HLA-I molecules from the cell surface.
